Possible Homo sapiens genes, matched automatically to the figure's text: TKT, ADA, ADO, TK2, GAPDH, KIN

Caption: Probability flux distributions for human red blood cell. The red blood cell model with imposed maximum and minimum constraints on each flux was sampled using the in silico algorithm. The histograms next to each reaction represent the distribution of solutions with respect to each reaction flux. The vertical shaded line on each plot indicates where the zero flux line is. Several general flux distribution patterns have been identified including right peak (HK), left peak (G6PDH), central peak (PGK), and broad peak (PYR exchange). Due to the convexity of the solution space, no distribution can have more than one peak. The flux distribution shape gives information about the sensitivity of the solution space to each constraint. If a flux distribution has a right peak, decreasing a maximum constraint will eliminate many solutions from the valid space. Reactions that are part of the same pathway with no intermediate branch points (PGM, EM, PK) all have the same flux distributions. Distributions shown are based on 500,000 uniformly distributed points in the steady-state flux space. These details on these distributions can be seen in more detail in (original distributions). The dotted lines in the load reactions represent the main physiologic function of the specified metabolic load, but are not explicitly accounted for in the stoichiometric matrix.
Paper: Uniform Sampling of Steady-State Flux Spaces: Means to Design Experiments and to Interpret Enzymopathies. Nathan D. Price, et al. Biophys J. 2004 Oct;87(4):2172-2186. PMC1304643, FIGURE 2
Pathway figure: Probability flux distributions for human red blood cell
